Megf9 (MGI:MGI:1918264)
GO-CAM causal activity model. Organism: Mus musculus.

Other statements:
- Megf9 (located in basement membrane) [direct assay: PMID 16981854]